formetanate
Rattus norvegicus, Comparative Toxicogenomics Database, MeSH C100163

Formetanate results in decreased activity of protein:
- Ache (PMID 19934164)

Interactions in context:
- [Carbaryl co-treated with Propoxur co-treated with Methiocarb co-treated with Methomyl co-treated with formetanate co-treated with oxamyl co-treated with Carbofuran] affects the activity of BCHE protein (PMID 22649187)
